A compound

## Properties
Formula: C7H14O2
Exact mass: 130.0994
Mol weight: 130.18

## Classification
Compounds with biological roles > Organic acids > Carboxylic acids > Monocarboxylic acids
Lipids > FA  Fatty acyls > FA01 Fatty Acids and Conjugates > FA0101 Straight chain fatty acids

The compound described above: Heptanoic acid
KEGG compound C17714

## Cross-references
CAS: 111-14-8
PubChem: 96024044
LIPIDMAPS: LMFA01010007
PDB-CCD: SHV[PDBj]
NIKKAJI: J1.985B
